# SH3RF1
Organism: Homo sapiens
Identifier: Q7Z6J0
Protein name: E3 ubiquitin-protein ligase SH3RF1

Regulation collected from pathway and interaction resources:
AKT1 (RAC-alpha serine/threonine-protein kinase) inhibits SH3RF1 [ACSN, HPRD, InnateDB, PhosphoSite, SIGNOR, iPTMnet, phosphoELM; PMID 17535800, 17680028, 20214616, 20398329, 9859994]
AKT2 (RAC-beta serine/threonine-protein kinase) inhibits SH3RF1 [BioGRID, HINT, HPRD, HuRI, InnateDB, Lit-BM-17, PhosphoPoint, PhosphoSite, SIGNOR, iPTMnet, phosphoELM; PMID 17535800, 14504284]
ATF1 (Cyclic AMP-dependent transcription factor ATF-1) activates SH3RF1 [SPIKE; PMID 12527906]
BIRC6+RPS27A complex activates SH3RF1 [SIGNOR; PMID 34199813]
BIRC6+UBA52 complex activates SH3RF1 [SIGNOR; PMID 34199813]
BIRC6+UBB complex activates SH3RF1 [SIGNOR; PMID 34199813]
BIRC6+UBC complex activates SH3RF1 [SIGNOR; PMID 34199813]
MAP3K10 (Mitogen-activated protein kinase kinase kinase 10) acts on SH3RF1 [HPRD, PhosphoPoint; PMID 14504284]
MAP3K11 (Mitogen-activated protein kinase kinase kinase 11) acts on SH3RF1 [HPRD, PhosphoPoint; PMID 14504284]
MAP3K12 (Mitogen-activated protein kinase kinase kinase 12) acts on SH3RF1 [HPRD, PhosphoPoint; PMID 14504284]
MAP3K9 (Mitogen-activated protein kinase kinase kinase 9) acts on SH3RF1 [HPRD, PhosphoPoint; PMID 14504284]
RPS27A+UBE2A complex activates SH3RF1 [SIGNOR; PMID 34199813]
RPS27A+UBE2B complex activates SH3RF1 [SIGNOR; PMID 34199813]
RPS27A+UBE2C complex activates SH3RF1 [SIGNOR; PMID 34199813]
RPS27A+UBE2D1 complex activates SH3RF1 [SIGNOR; PMID 34199813]
RPS27A+UBE2D2 complex activates SH3RF1 [SIGNOR; PMID 34199813]
RPS27A+UBE2D3 complex activates SH3RF1 [SIGNOR; PMID 34199813]
RPS27A+UBE2D4 complex activates SH3RF1 [SIGNOR; PMID 34199813]
RPS27A+UBE2E1 complex activates SH3RF1 [SIGNOR; PMID 34199813]
RPS27A+UBE2E2 complex activates SH3RF1 [SIGNOR; PMID 34199813]
RPS27A+UBE2E3 complex activates SH3RF1 [SIGNOR; PMID 34199813]
RPS27A+UBE2G1 complex activates SH3RF1 [SIGNOR; PMID 34199813]
RPS27A+UBE2G2 complex activates SH3RF1 [SIGNOR; PMID 34199813]
RPS27A+UBE2H complex activates SH3RF1 [SIGNOR; PMID 34199813]
RPS27A+UBE2I complex activates SH3RF1 [SIGNOR; PMID 34199813]
RPS27A+UBE2J1 complex activates SH3RF1 [SIGNOR; PMID 34199813]
RPS27A+UBE2J2 complex activates SH3RF1 [SIGNOR; PMID 34199813]
RPS27A+UBE2K complex activates SH3RF1 [SIGNOR; PMID 34199813]
RPS27A+UBE2L3 complex activates SH3RF1 [SIGNOR; PMID 34199813]
RPS27A+UBE2L5 complex activates SH3RF1 [SIGNOR; PMID 34199813]
RPS27A+UBE2L6 complex activates SH3RF1 [SIGNOR; PMID 34199813]
RPS27A+UBE2M complex activates SH3RF1 [SIGNOR; PMID 34199813]
RPS27A+UBE2N complex activates SH3RF1 [SIGNOR; PMID 34199813]
RPS27A+UBE2NL complex activates SH3RF1 [SIGNOR; PMID 34199813]
RPS27A+UBE2Q1 complex activates SH3RF1 [SIGNOR; PMID 34199813]
RPS27A+UBE2Q2 complex activates SH3RF1 [SIGNOR; PMID 34199813]
RPS27A+UBE2R2 complex activates SH3RF1 [SIGNOR; PMID 34199813]
RPS27A+UBE2S complex activates SH3RF1 [SIGNOR; PMID 34199813]
RPS27A+UBE2T complex activates SH3RF1 [SIGNOR; PMID 34199813]
RPS27A+UBE2U complex activates SH3RF1 [SIGNOR; PMID 34199813]
RPS27A+UBE2V1 complex activates SH3RF1 [SIGNOR; PMID 34199813]
RPS27A+UBE2V2 complex activates SH3RF1 [SIGNOR; PMID 34199813]
RPS27A+UBE2W complex activates SH3RF1 [SIGNOR; PMID 34199813]
RPS27A+UBE2Z complex activates SH3RF1 [SIGNOR; PMID 34199813]
UBA52+UBE2A complex activates SH3RF1 [SIGNOR; PMID 34199813]
UBA52+UBE2B complex activates SH3RF1 [SIGNOR; PMID 34199813]
UBA52+UBE2C complex activates SH3RF1 [SIGNOR; PMID 34199813]
UBA52+UBE2D1 complex activates SH3RF1 [SIGNOR; PMID 34199813]
UBA52+UBE2D2 complex activates SH3RF1 [SIGNOR; PMID 34199813]
UBA52+UBE2D3 complex activates SH3RF1 [SIGNOR; PMID 34199813]
UBA52+UBE2D4 complex activates SH3RF1 [SIGNOR; PMID 34199813]
UBA52+UBE2E1 complex activates SH3RF1 [SIGNOR; PMID 34199813]
UBA52+UBE2E2 complex activates SH3RF1 [SIGNOR; PMID 34199813]
UBA52+UBE2E3 complex activates SH3RF1 [SIGNOR; PMID 34199813]
UBA52+UBE2G1 complex activates SH3RF1 [SIGNOR; PMID 34199813]
UBA52+UBE2G2 complex activates SH3RF1 [SIGNOR; PMID 34199813]
UBA52+UBE2H complex activates SH3RF1 [SIGNOR; PMID 34199813]
UBA52+UBE2I complex activates SH3RF1 [SIGNOR; PMID 34199813]
UBA52+UBE2J1 complex activates SH3RF1 [SIGNOR; PMID 34199813]
UBA52+UBE2J2 complex activates SH3RF1 [SIGNOR; PMID 34199813]
UBA52+UBE2K complex activates SH3RF1 [SIGNOR; PMID 34199813]
UBA52+UBE2L3 complex activates SH3RF1 [SIGNOR; PMID 34199813]
UBA52+UBE2L5 complex activates SH3RF1 [SIGNOR; PMID 34199813]
UBA52+UBE2L6 complex activates SH3RF1 [SIGNOR; PMID 34199813]
UBA52+UBE2M complex activates SH3RF1 [SIGNOR; PMID 34199813]
UBA52+UBE2N complex activates SH3RF1 [SIGNOR; PMID 34199813]
UBA52+UBE2NL complex activates SH3RF1 [SIGNOR; PMID 34199813]
UBA52+UBE2Q1 complex activates SH3RF1 [SIGNOR; PMID 34199813]
UBA52+UBE2Q2 complex activates SH3RF1 [SIGNOR; PMID 34199813]
UBA52+UBE2R2 complex activates SH3RF1 [SIGNOR; PMID 34199813]
UBA52+UBE2S complex activates SH3RF1 [SIGNOR; PMID 34199813]
UBA52+UBE2T complex activates SH3RF1 [SIGNOR; PMID 34199813]
UBA52+UBE2U complex activates SH3RF1 [SIGNOR; PMID 34199813]
UBA52+UBE2V1 complex activates SH3RF1 [SIGNOR; PMID 34199813]
UBA52+UBE2V2 complex activates SH3RF1 [SIGNOR; PMID 34199813]
UBA52+UBE2W complex activates SH3RF1 [SIGNOR; PMID 34199813]
UBA52+UBE2Z complex activates SH3RF1 [SIGNOR; PMID 34199813]
UBB+UBE2A complex activates SH3RF1 [SIGNOR; PMID 34199813]
UBB+UBE2B complex activates SH3RF1 [SIGNOR; PMID 34199813]
UBB+UBE2C complex activates SH3RF1 [SIGNOR; PMID 34199813]
UBB+UBE2D1 complex activates SH3RF1 [SIGNOR; PMID 34199813]
UBB+UBE2D2 complex activates SH3RF1 [SIGNOR; PMID 34199813]
UBB+UBE2D3 complex activates SH3RF1 [SIGNOR; PMID 34199813]
UBB+UBE2D4 complex activates SH3RF1 [SIGNOR; PMID 34199813]
UBB+UBE2E1 complex activates SH3RF1 [SIGNOR; PMID 34199813]
UBB+UBE2E2 complex activates SH3RF1 [SIGNOR; PMID 34199813]
UBB+UBE2E3 complex activates SH3RF1 [SIGNOR; PMID 34199813]
UBB+UBE2G1 complex activates SH3RF1 [SIGNOR; PMID 34199813]
UBB+UBE2G2 complex activates SH3RF1 [SIGNOR; PMID 34199813]
UBB+UBE2H complex activates SH3RF1 [SIGNOR; PMID 34199813]
UBB+UBE2I complex activates SH3RF1 [SIGNOR; PMID 34199813]
UBB+UBE2J1 complex activates SH3RF1 [SIGNOR; PMID 34199813]
UBB+UBE2J2 complex activates SH3RF1 [SIGNOR; PMID 34199813]
UBB+UBE2K complex activates SH3RF1 [SIGNOR; PMID 34199813]
UBB+UBE2L3 complex activates SH3RF1 [SIGNOR; PMID 34199813]
UBB+UBE2L5 complex activates SH3RF1 [SIGNOR; PMID 34199813]
UBB+UBE2L6 complex activates SH3RF1 [SIGNOR; PMID 34199813]
UBB+UBE2M complex activates SH3RF1 [SIGNOR; PMID 34199813]
UBB+UBE2N complex activates SH3RF1 [SIGNOR; PMID 34199813]
UBB+UBE2NL complex activates SH3RF1 [SIGNOR; PMID 34199813]
UBB+UBE2Q1 complex activates SH3RF1 [SIGNOR; PMID 34199813]
UBB+UBE2Q2 complex activates SH3RF1 [SIGNOR; PMID 34199813]
UBB+UBE2R2 complex activates SH3RF1 [SIGNOR; PMID 34199813]
UBB+UBE2S complex activates SH3RF1 [SIGNOR; PMID 34199813]
UBB+UBE2T complex activates SH3RF1 [SIGNOR; PMID 34199813]
UBB+UBE2U complex activates SH3RF1 [SIGNOR; PMID 34199813]
UBB+UBE2V1 complex activates SH3RF1 [SIGNOR; PMID 34199813]
UBB+UBE2V2 complex activates SH3RF1 [SIGNOR; PMID 34199813]
UBB+UBE2W complex activates SH3RF1 [SIGNOR; PMID 34199813]
UBB+UBE2Z complex activates SH3RF1 [SIGNOR; PMID 34199813]
UBC+UBE2A complex activates SH3RF1 [SIGNOR; PMID 34199813]
UBC+UBE2B complex activates SH3RF1 [SIGNOR; PMID 34199813]
UBC+UBE2C complex activates SH3RF1 [SIGNOR; PMID 34199813]
UBC+UBE2D1 complex activates SH3RF1 [SIGNOR; PMID 34199813]
UBC+UBE2D2 complex activates SH3RF1 [SIGNOR; PMID 34199813]
UBC+UBE2D3 complex activates SH3RF1 [SIGNOR; PMID 34199813]
UBC+UBE2D4 complex activates SH3RF1 [SIGNOR; PMID 34199813]
UBC+UBE2E1 complex activates SH3RF1 [SIGNOR; PMID 34199813]
UBC+UBE2E2 complex activates SH3RF1 [SIGNOR; PMID 34199813]
UBC+UBE2E3 complex activates SH3RF1 [SIGNOR; PMID 34199813]
UBC+UBE2G1 complex activates SH3RF1 [SIGNOR; PMID 34199813]
UBC+UBE2G2 complex activates SH3RF1 [SIGNOR; PMID 34199813]
UBC+UBE2H complex activates SH3RF1 [SIGNOR; PMID 34199813]
UBC+UBE2I complex activates SH3RF1 [SIGNOR; PMID 34199813]
UBC+UBE2J1 complex activates SH3RF1 [SIGNOR; PMID 34199813]
UBC+UBE2J2 complex activates SH3RF1 [SIGNOR; PMID 34199813]
UBC+UBE2K complex activates SH3RF1 [SIGNOR; PMID 34199813]
UBC+UBE2L3 complex activates SH3RF1 [SIGNOR; PMID 34199813]
UBC+UBE2L5 complex activates SH3RF1 [SIGNOR; PMID 34199813]
UBC+UBE2L6 complex activates SH3RF1 [SIGNOR; PMID 34199813]
UBC+UBE2M complex activates SH3RF1 [SIGNOR; PMID 34199813]
UBC+UBE2N complex activates SH3RF1 [SIGNOR; PMID 34199813]
UBC+UBE2NL complex activates SH3RF1 [SIGNOR; PMID 34199813]
UBC+UBE2Q1 complex activates SH3RF1 [SIGNOR; PMID 34199813]
UBC+UBE2Q2 complex activates SH3RF1 [SIGNOR; PMID 34199813]
UBC+UBE2R2 complex activates SH3RF1 [SIGNOR; PMID 34199813]
UBC+UBE2S complex activates SH3RF1 [SIGNOR; PMID 34199813]
UBC+UBE2T complex activates SH3RF1 [SIGNOR; PMID 34199813]
UBC+UBE2U complex activates SH3RF1 [SIGNOR; PMID 34199813]
UBC+UBE2V1 complex activates SH3RF1 [SIGNOR; PMID 34199813]
UBC+UBE2V2 complex activates SH3RF1 [SIGNOR; PMID 34199813]
UBC+UBE2W complex activates SH3RF1 [SIGNOR; PMID 34199813]
UBC+UBE2Z complex activates SH3RF1 [SIGNOR; PMID 34199813]
ATF1 (Cyclic AMP-dependent transcription factor ATF-1) represses transcription of SH3RF1 [ExTRI, NTNU.Curated; PMID 12527906]
FOXP3 (Forkhead box protein P3) regulates transcription of SH3RF1 [HTRIdb; PMID 20554955]
Phosphorylation at Ser304 by AKT2 [HPRD, PhosphoSite, SIGNOR, phosphoELM; PMID 17535800]; AKT1 [HPRD, PhosphoSite, SIGNOR, phosphoELM; PMID 17535800]
Binding partners, no direction known: ADAM15 [DOMINO, HPRD; PMID 16374509]; MAP4K3 [SPIKE; PMID 20936779]; PAK2 [DOMINO, HPRD; PMID 16374509]; RAC1 [BioGRID, InnateDB, Lit-BM-17, SPIKE; PMID 22128169, 17535800, 20696164, 20936779]; SEMA6A [HPRD, SPIKE; PMID 12421765, 17145710]; SIAH1 [HPRD, LMPID; PMID 16230351]; SIAH2 [HINT, IntAct, Lit-BM-17; PMID 21586138, 25438054]

Intercellular roles and location: intracellular
SIGNOR pathways: SAPK/JNK Signaling
SignaLink pathways: Receptor tyrosine kinase